Predicted human protein complexes, hu.MAP 2.0, confidence level 3 of 5 (1 is the highest)

Complex 06498: SAP30BP, HTATSF1, CDK11A
Complex 06502: DDX27, FTSJ3, SRP72
Complex 06516: NDUFA10, NDUFV1
Complex 06526: CTNNA1, CTNNA2
Complex 06553: CEP192, AURKA
Complex 06556: HEXIM2, HEXIM1, MEPCE, CCNT1
Complex 06561: ZC3H18, NCBP2, PRP4K, SRRT
Complex 06571: CDK5R1, CDK20, CDK5
Complex 06574: RAPGEF5, ANK3
Complex 06581: SELENBP1, PITPNB, VCL
Complex 06602: PPIAL4D, AKR1B15, AKR1B10, LDHB, LDHA
Complex 06612: PLPBP, TPPP3, CMPK1, CKMT2, PGK1, GART
Complex 06616: SYNCRIP, DYNC1H1, SNRNP70, KHDRBS1, PRPF19, SNRPB2, SNRPD2, SNRPD1, SNRPD3, SNRPA1, SNRPG, SNRPA, SNRPE, CMTR2, ILF2, SFPQ
Complex 06620: EIF6, SSB
Complex 06633: OGDHL, OGDH, DLST, KGD4, DLAT, DLD
Complex 06649: CKMT1A;CKMT1B, PLPBP, CMPK1, PGK1
Complex 06652: ALDOA, GSTO2
Complex 06654: IQGAP1, PDCD4, YWHAE, YWHAH, YWHAG, YWHAQ
Complex 06656: APOBEC3F, APOBEC3D
Complex 06662: SCMH1, PCGF2, CBX8, PHC2, PHC1, PHC3, CBX2
Complex 06666: TAF5, TAF2
Complex 06669: PDLIM5, CNN3
Complex 06672: INTS11, INTS9, INTS4, INTS5, INTS4P2
Complex 06673: CEP135, TXLNB
Complex 06674: C16orf87, H2BC13, BAHD1, MIER1, H2BC1, MIER3
Complex 06677: SUV39H2, AP4M1, AP4S1
Complex 06683: MAB21L2, MAB21L1, MEIS2, MEIS1, PBX3, PBX2
Complex 06688: CYB5D2, NPTX2
Complex 06690: SUPT4H1, SUPT5H, SUPT6H, IPO7
Complex 06699: PRKCD, NGEF
Complex 06700: DPAGT1, ARMCX4
Complex 06721: ANKMY2, AGO4
Complex 06725: DDX39A, ACTBL2, ACTB
Complex 06749: EXOC1, EXOC3, EXOC4, EXOC2
Complex 06751: IGF2BP3, IGF2BP1, IGF2BP2, YBX3
Complex 06769: SUMO3, SGTB, CTH
Complex 06775: MICALL1, SH3KBP1, ARAP1, RTKN2, MDC1
Complex 06781: LDHAL6B, AKR1B1
Complex 06792: MAGIX, TJP2, TJP1
Complex 06795: NPEPPS, CKM